Phospholipid metabolism in Burkholderia mallei (strain NCTC 10247)

Class: Lipid metabolism

Member: Phosphate acyltransferase, gene plsX (BMA10247_1803), UniProt A3MM56, EC 2.3.1.274
  a fatty acyl-[ACP] + phosphate = an acyl phosphate + holo-[ACP] [RHEA:42292]
  Location: Cytoplasm
  Evidence for the pathway: by sequence model
